Curated chemical-gene interactions, Comparative Toxicogenomics Database (part 7 of 14)
Organism: Homo sapiens

- [Gasoline results in increased abundance of [Particulate Matter co-treated with the compound]] which results in increased expression of IL24 mRNA (PMID 29432896)
- 2-methyl-2H-pyrazole-3-carboxylic acid (2-methyl-4-o-tolylazophenyl)amide inhibits the reaction [[[Air Pollutants results in increased abundance of Particulate Matter] which results in increased abundance of the compound] which results in increased expression of IL33 mRNA] (PMID 35527008)
- 2-methyl-2H-pyrazole-3-carboxylic acid (2-methyl-4-o-tolylazophenyl)amide inhibits the reaction [[[Air Pollutants results in increased abundance of Particulate Matter] which results in increased abundance of the compound] which results in increased expression of IL33 protein] (PMID 35527008)
- [[Air Pollutants results in increased abundance of Particulate Matter] results in increased abundance of [the compound co-treated with Endotoxins]] which results in increased expression of IL33 mRNA (PMID 35527008)
- [Dust results in increased abundance of the compound] which results in increased expression of IL33 mRNA (PMID 35527008)
- ethyl 6-(N-(2-chloro-4-fluorophenyl)sulfamoyl)cyclohex-1-ene-1-carboxylate inhibits the reaction [[[Air Pollutants results in increased abundance of Particulate Matter] which results in increased abundance of the compound] which results in increased expression of IL33 mRNA] (PMID 35527008)
- ethyl 6-(N-(2-chloro-4-fluorophenyl)sulfamoyl)cyclohex-1-ene-1-carboxylate inhibits the reaction [[[Air Pollutants results in increased abundance of Particulate Matter] which results in increased abundance of the compound] which results in increased expression of IL33 protein] (PMID 35527008)
- [[Gasoline co-treated with 1-Butanol] results in increased abundance of [Particulate Matter co-treated with the compound]] which results in increased expression of IMPA2 mRNA (PMID 29432896)
- [[Gasoline co-treated with Ethanol] results in increased abundance of [Particulate Matter co-treated with the compound]] which results in increased expression of IMPA2 mRNA (PMID 29432896)
- [Gasoline results in increased abundance of [Particulate Matter co-treated with the compound]] which results in increased expression of ING2 mRNA (PMID 29432896)
- [Gasoline results in increased abundance of [Particulate Matter co-treated with the compound]] which results in increased expression of ING3 mRNA (PMID 29432896)
- [[Gasoline co-treated with Ethanol] results in increased abundance of [Particulate Matter co-treated with the compound]] which results in decreased expression of INIP mRNA (PMID 29432896)
- [[Gasoline co-treated with isobutyl alcohol] results in increased abundance of [Particulate Matter co-treated with the compound]] which results in decreased expression of INO80C mRNA (PMID 29432896)
- [[Gasoline co-treated with Ethanol] results in increased abundance of [Particulate Matter co-treated with the compound]] which results in increased expression of INO80E mRNA (PMID 29432896)
- [[Gasoline co-treated with 1-Butanol] results in increased abundance of [Particulate Matter co-treated with the compound]] which results in decreased expression of INSIG1 mRNA (PMID 29432896)
- [[Gasoline co-treated with Ethanol] results in increased abundance of [Particulate Matter co-treated with the compound]] which results in decreased expression of INSIG1 mRNA (PMID 29432896)
- [[Gasoline co-treated with isobutyl alcohol] results in increased abundance of [Particulate Matter co-treated with the compound]] which results in decreased expression of INSIG1 mRNA (PMID 29432896)
- [Gasoline results in increased abundance of [Particulate Matter co-treated with the compound]] which results in decreased expression of INSIG1 mRNA (PMID 29432896)
- [[Gasoline co-treated with Ethanol] results in increased abundance of [Particulate Matter co-treated with the compound]] which results in increased expression of IRF1 mRNA (PMID 29432896)
- [[Gasoline co-treated with 1-Butanol] results in increased abundance of [Particulate Matter co-treated with the compound]] which results in increased expression of IRF2BP2 mRNA (PMID 29432896)
- [[Gasoline co-treated with 1-Butanol] results in increased abundance of [Particulate Matter co-treated with the compound]] which results in increased expression of IRF3 mRNA (PMID 29432896)
- [[Gasoline co-treated with Ethanol] results in increased abundance of [Particulate Matter co-treated with the compound]] which results in increased expression of IRF3 mRNA (PMID 29432896)
- [[Gasoline co-treated with 1-Butanol] results in increased abundance of [Particulate Matter co-treated with the compound]] which results in increased expression of IRF6 mRNA (PMID 29432896)
- [Gasoline results in increased abundance of [Particulate Matter co-treated with the compound]] which results in increased expression of IRF6 mRNA (PMID 29432896)
- [[Gasoline co-treated with 1-Butanol] results in increased abundance of [Particulate Matter co-treated with the compound]] which results in decreased expression of IRX3 mRNA (PMID 29432896)
- [[Gasoline co-treated with Ethanol] results in increased abundance of [Particulate Matter co-treated with the compound]] which results in decreased expression of ITFG2 mRNA (PMID 29432896)
- [Gasoline results in increased abundance of [Particulate Matter co-treated with the compound]] which results in increased expression of ITGA3 mRNA (PMID 29432896)
- [[Gasoline co-treated with 1-Butanol] results in increased abundance of [Particulate Matter co-treated with the compound]] which results in decreased expression of ITGAE mRNA (PMID 29432896)
- [[Gasoline co-treated with 1-Butanol] results in increased abundance of [Particulate Matter co-treated with the compound]] which results in increased expression of ITGB4 mRNA (PMID 29432896)
- [[Gasoline co-treated with Ethanol] results in increased abundance of [Particulate Matter co-treated with the compound]] which results in increased expression of ITGB4 mRNA (PMID 29432896)
- [[Gasoline co-treated with isobutyl alcohol] results in increased abundance of [Particulate Matter co-treated with the compound]] which results in increased expression of ITGB4 mRNA (PMID 29432896)
- [[Gasoline co-treated with Ethanol] results in increased abundance of [Particulate Matter co-treated with the compound]] which results in decreased expression of ITGB5 mRNA (PMID 29432896)
- [[Gasoline co-treated with isobutyl alcohol] results in increased abundance of [Particulate Matter co-treated with the compound]] which results in decreased expression of ITGB5 mRNA (PMID 29432896)
- [Gasoline results in increased abundance of [Particulate Matter co-treated with the compound]] which results in increased expression of ITPK1-AS1 mRNA (PMID 29432896)
- [[Gasoline co-treated with 1-Butanol] results in increased abundance of [Particulate Matter co-treated with the compound]] which results in increased expression of JAG2 mRNA (PMID 29432896)
- [[Gasoline co-treated with Ethanol] results in increased abundance of [Particulate Matter co-treated with the compound]] which results in increased expression of JAG2 mRNA (PMID 29432896)
- [[Gasoline co-treated with isobutyl alcohol] results in increased abundance of [Particulate Matter co-treated with the compound]] which results in increased expression of JAG2 mRNA (PMID 29432896)
- [Gasoline results in increased abundance of [Particulate Matter co-treated with the compound]] which results in increased expression of JAG2 mRNA (PMID 29432896)
- [[Gasoline co-treated with 1-Butanol] results in increased abundance of [Particulate Matter co-treated with the compound]] which results in increased expression of JARID2 mRNA (PMID 29432896)
- [Gasoline results in increased abundance of [Particulate Matter co-treated with the compound]] which results in increased expression of JARID2 mRNA (PMID 29432896)
- [[Gasoline co-treated with Ethanol] results in increased abundance of [Particulate Matter co-treated with the compound]] which results in decreased expression of JMJD8 mRNA (PMID 29432896)
- [[Gasoline co-treated with isobutyl alcohol] results in increased abundance of [Particulate Matter co-treated with the compound]] which results in decreased expression of JMJD8 mRNA (PMID 29432896)
- MAP2K4 mutant form inhibits the reaction [the compound analog results in increased phosphorylation of JUN protein] (PMID 24910982)
- [[Gasoline co-treated with 1-Butanol] results in increased abundance of [Particulate Matter co-treated with the compound]] which results in increased expression of JUP mRNA (PMID 29432896)
- [[Gasoline co-treated with Ethanol] results in increased abundance of [Particulate Matter co-treated with the compound]] which results in increased expression of JUP mRNA (PMID 29432896)
- [[Gasoline co-treated with isobutyl alcohol] results in increased abundance of [Particulate Matter co-treated with the compound]] which results in increased expression of JUP mRNA (PMID 29432896)
- [Gasoline results in increased abundance of [Particulate Matter co-treated with the compound]] which results in increased expression of JUP mRNA (PMID 29432896)
- [[Gasoline co-treated with isobutyl alcohol] results in increased abundance of [Particulate Matter co-treated with the compound]] which results in decreased expression of KAT8 mRNA (PMID 29432896)
- [[Gasoline co-treated with 1-Butanol] results in increased abundance of [Particulate Matter co-treated with the compound]] which results in decreased expression of KCNJ2 mRNA (PMID 29432896)
- [[Gasoline co-treated with Ethanol] results in increased abundance of [Particulate Matter co-treated with the compound]] which results in decreased expression of KCNJ2 mRNA (PMID 29432896)
- [Gasoline results in increased abundance of [Particulate Matter co-treated with the compound]] which results in decreased expression of KCNJ2 mRNA (PMID 29432896)
- [[Gasoline co-treated with isobutyl alcohol] results in increased abundance of [Particulate Matter co-treated with the compound]] which results in decreased expression of KLF6 mRNA (PMID 29432896)
- [[Gasoline co-treated with 1-Butanol] results in increased abundance of [Particulate Matter co-treated with the compound]] which results in decreased expression of KLF9 mRNA (PMID 29432896)
- [[Gasoline co-treated with 1-Butanol] results in increased abundance of [Particulate Matter co-treated with the compound]] which results in increased expression of KLHL21 mRNA (PMID 29432896)
- [the compound results in increased abundance of 3-hydroxybenz(a)anthracene] which affects the expression of KLK13 protein (PMID 30753342)
- [the compound results in increased abundance of 3-hydroxybenzo(a)pyrene] which affects the expression of KLK13 protein (PMID 30753342)
- [[Gasoline co-treated with isobutyl alcohol] results in increased abundance of [Particulate Matter co-treated with the compound]] which results in decreased expression of KNTC1 mRNA (PMID 29432896)
- [[Gasoline co-treated with isobutyl alcohol] results in increased abundance of [Particulate Matter co-treated with the compound]] which results in decreased expression of KRABD3 mRNA (PMID 29432896)
- [[Gasoline co-treated with 1-Butanol] results in increased abundance of [Particulate Matter co-treated with the compound]] which results in increased expression of KRT16 mRNA (PMID 29432896)
- [[Gasoline co-treated with Ethanol] results in increased abundance of [Particulate Matter co-treated with the compound]] which results in increased expression of KRT16 mRNA (PMID 29432896)
- [[Gasoline co-treated with isobutyl alcohol] results in increased abundance of [Particulate Matter co-treated with the compound]] which results in increased expression of KRT16 mRNA (PMID 29432896)
- [Gasoline results in increased abundance of [Particulate Matter co-treated with the compound]] which results in increased expression of KRT16 mRNA (PMID 29432896)
- [[Gasoline co-treated with 1-Butanol] results in increased abundance of [Particulate Matter co-treated with the compound]] which results in increased expression of KRT17P3 mRNA (PMID 29432896)
- [[Gasoline co-treated with Ethanol] results in increased abundance of [Particulate Matter co-treated with the compound]] which results in increased expression of KRT17P3 mRNA (PMID 29432896)
- [[Gasoline co-treated with isobutyl alcohol] results in increased abundance of [Particulate Matter co-treated with the compound]] which results in increased expression of KRT17P3 mRNA (PMID 29432896)
- [Gasoline results in increased abundance of [Particulate Matter co-treated with the compound]] which results in increased expression of KRT17P3 mRNA (PMID 29432896)
- [[Gasoline co-treated with isobutyl alcohol] results in increased abundance of [Particulate Matter co-treated with the compound]] which results in decreased expression of KRT18P31 mRNA (PMID 29432896)
- [Gasoline results in increased abundance of [Particulate Matter co-treated with the compound]] which results in decreased expression of KRT18P31 mRNA (PMID 29432896)
- [[Gasoline co-treated with 1-Butanol] results in increased abundance of [Particulate Matter co-treated with the compound]] which results in increased expression of KRT19 mRNA (PMID 29432896)
- [[Gasoline co-treated with Ethanol] results in increased abundance of [Particulate Matter co-treated with the compound]] which results in increased expression of KRT19 mRNA (PMID 29432896)
- [Gasoline results in increased abundance of [Particulate Matter co-treated with the compound]] which results in increased expression of KRT19 mRNA (PMID 29432896)
- [[Gasoline co-treated with 1-Butanol] results in increased abundance of [Particulate Matter co-treated with the compound]] which results in increased expression of KRT23 mRNA (PMID 29432896)
- [[Gasoline co-treated with Ethanol] results in increased abundance of [Particulate Matter co-treated with the compound]] which results in increased expression of KRT23 mRNA (PMID 29432896)
- [Gasoline results in increased abundance of [Particulate Matter co-treated with the compound]] which results in increased expression of KRT23 mRNA (PMID 29432896)
- [[Gasoline co-treated with 1-Butanol] results in increased abundance of [Particulate Matter co-treated with the compound]] which results in increased expression of KRT5 mRNA (PMID 29432896)
- [[Gasoline co-treated with Ethanol] results in increased abundance of [Particulate Matter co-treated with the compound]] which results in increased expression of KRT5 mRNA (PMID 29432896)
- [[Gasoline co-treated with isobutyl alcohol] results in increased abundance of [Particulate Matter co-treated with the compound]] which results in increased expression of KRT5 mRNA (PMID 29432896)
- [Gasoline results in increased abundance of [Particulate Matter co-treated with the compound]] which results in increased expression of KRT5 mRNA (PMID 29432896)
- [[Gasoline co-treated with 1-Butanol] results in increased abundance of [Particulate Matter co-treated with the compound]] which results in increased expression of KRT6B mRNA (PMID 29432896)
- [[Gasoline co-treated with Ethanol] results in increased abundance of [Particulate Matter co-treated with the compound]] which results in increased expression of KRT6B mRNA (PMID 29432896)
- [[Gasoline co-treated with isobutyl alcohol] results in increased abundance of [Particulate Matter co-treated with the compound]] which results in increased expression of KRT6B mRNA (PMID 29432896)
- [Gasoline results in increased abundance of [Particulate Matter co-treated with the compound]] which results in increased expression of KRT6B mRNA (PMID 29432896)
- [[Gasoline co-treated with 1-Butanol] results in increased abundance of [Particulate Matter co-treated with the compound]] which results in increased expression of KRT6C mRNA (PMID 29432896)
- [[Gasoline co-treated with Ethanol] results in increased abundance of [Particulate Matter co-treated with the compound]] which results in increased expression of KRT6C mRNA (PMID 29432896)
- [[Gasoline co-treated with isobutyl alcohol] results in increased abundance of [Particulate Matter co-treated with the compound]] which results in increased expression of KRT6C mRNA (PMID 29432896)
- [Gasoline results in increased abundance of [Particulate Matter co-treated with the compound]] which results in increased expression of KRT6C mRNA (PMID 29432896)
- [[Gasoline co-treated with Ethanol] results in increased abundance of [Particulate Matter co-treated with the compound]] which results in decreased expression of KRT80 mRNA (PMID 29432896)
- [Gasoline results in increased abundance of [Particulate Matter co-treated with the compound]] which results in decreased expression of KRT80 mRNA (PMID 29432896)
- [[Gasoline co-treated with 1-Butanol] results in increased abundance of [Particulate Matter co-treated with the compound]] which results in decreased expression of KRTCAP2 mRNA (PMID 29432896)
- [[Gasoline co-treated with isobutyl alcohol] results in increased abundance of [Particulate Matter co-treated with the compound]] which results in decreased expression of KRTCAP2 mRNA (PMID 29432896)
- [Gasoline results in increased abundance of [Particulate Matter co-treated with the compound]] which results in decreased expression of KRTCAP2 mRNA (PMID 29432896)
- [[Gasoline co-treated with Ethanol] results in increased abundance of [Particulate Matter co-treated with the compound]] which results in increased expression of KRTCAP3 mRNA (PMID 29432896)
- [[Gasoline co-treated with Ethanol] results in increased abundance of [Particulate Matter co-treated with the compound]] which results in decreased expression of LACTB mRNA (PMID 29432896)
- [Gasoline results in increased abundance of [Particulate Matter co-treated with the compound]] which results in decreased expression of LACTB mRNA (PMID 29432896)
- [[Gasoline co-treated with 1-Butanol] results in increased abundance of [Particulate Matter co-treated with the compound]] which results in increased expression of LAD1 mRNA (PMID 29432896)
- [[Gasoline co-treated with 1-Butanol] results in increased abundance of [Particulate Matter co-treated with the compound]] which results in increased expression of LAMA3 mRNA (PMID 29432896)
- [[Gasoline co-treated with 1-Butanol] results in increased abundance of [Particulate Matter co-treated with the compound]] which results in increased expression of LAMB3 mRNA (PMID 29432896)
- [[Gasoline co-treated with Ethanol] results in increased abundance of [Particulate Matter co-treated with the compound]] which results in increased expression of LAMB3 mRNA (PMID 29432896)
- [Gasoline results in increased abundance of [Particulate Matter co-treated with the compound]] which results in increased expression of LAMB3 mRNA (PMID 29432896)
- [[Gasoline co-treated with 1-Butanol] results in increased abundance of [Particulate Matter co-treated with the compound]] which results in increased expression of LAMC2 mRNA (PMID 29432896)
- [[Gasoline co-treated with Ethanol] results in increased abundance of [Particulate Matter co-treated with the compound]] which results in decreased expression of LAMP2 mRNA (PMID 29432896)
- [[Gasoline co-treated with isobutyl alcohol] results in increased abundance of [Particulate Matter co-treated with the compound]] which results in decreased expression of LAMTOR4 mRNA (PMID 29432896)
- [[Gasoline co-treated with 1-Butanol] results in increased abundance of [Particulate Matter co-treated with the compound]] which results in decreased expression of LBH mRNA (PMID 29432896)
- [[Gasoline co-treated with Ethanol] results in increased abundance of [Particulate Matter co-treated with the compound]] which results in decreased expression of LBH mRNA (PMID 29432896)
- [[Gasoline co-treated with isobutyl alcohol] results in increased abundance of [Particulate Matter co-treated with the compound]] which results in decreased expression of LBH mRNA (PMID 29432896)
- [[Gasoline co-treated with 1-Butanol] results in increased abundance of [Particulate Matter co-treated with the compound]] which results in decreased expression of LDLR mRNA (PMID 29432896)
- [[Gasoline co-treated with Ethanol] results in increased abundance of [Particulate Matter co-treated with the compound]] which results in decreased expression of LDLR mRNA (PMID 29432896)
- [[Gasoline co-treated with isobutyl alcohol] results in increased abundance of [Particulate Matter co-treated with the compound]] which results in decreased expression of LDLR mRNA (PMID 29432896)
- [Gasoline results in increased abundance of [Particulate Matter co-treated with the compound]] which results in decreased expression of LDLR mRNA (PMID 29432896)
- [[Gasoline co-treated with isobutyl alcohol] results in increased abundance of [Particulate Matter co-treated with the compound]] which results in decreased expression of LGALS1 mRNA (PMID 29432896)
- [[Gasoline co-treated with 1-Butanol] results in increased abundance of [Particulate Matter co-treated with the compound]] which results in increased expression of LGALS3BP mRNA (PMID 29432896)
- [[Gasoline co-treated with Ethanol] results in increased abundance of [Particulate Matter co-treated with the compound]] which results in increased expression of LHFPL2 mRNA (PMID 29432896)
- [[Gasoline co-treated with 1-Butanol] results in increased abundance of [Particulate Matter co-treated with the compound]] which results in increased expression of LIF mRNA (PMID 29432896)
- [[Gasoline co-treated with 1-Butanol] results in increased abundance of [Particulate Matter co-treated with the compound]] which results in increased expression of LIMA1 mRNA (PMID 29432896)
- [[Gasoline co-treated with isobutyl alcohol] results in increased abundance of [Particulate Matter co-treated with the compound]] which results in increased expression of LIMA1 mRNA (PMID 29432896)
- [[Gasoline co-treated with Ethanol] results in increased abundance of [Particulate Matter co-treated with the compound]] which results in decreased expression of LINC00938 mRNA (PMID 29432896)
- [[Gasoline co-treated with 1-Butanol] results in increased abundance of [Particulate Matter co-treated with the compound]] which results in decreased expression of LINC00957 mRNA (PMID 29432896)
- [Gasoline results in increased abundance of [Particulate Matter co-treated with the compound]] which results in increased expression of LINC01160 mRNA (PMID 29432896)
- [[Gasoline co-treated with 1-Butanol] results in increased abundance of [Particulate Matter co-treated with the compound]] which results in decreased expression of LINC01205 mRNA (PMID 29432896)
- [[Gasoline co-treated with 1-Butanol] results in increased abundance of [Particulate Matter co-treated with the compound]] which results in increased expression of LITAF mRNA (PMID 29432896)
- [[Gasoline co-treated with isobutyl alcohol] results in increased abundance of [Particulate Matter co-treated with the compound]] which results in increased expression of LITAF mRNA (PMID 29432896)
- [[Gasoline co-treated with 1-Butanol] results in increased abundance of [Particulate Matter co-treated with the compound]] which results in decreased expression of LIX1L mRNA (PMID 29432896)
- [[Gasoline co-treated with isobutyl alcohol] results in increased abundance of [Particulate Matter co-treated with the compound]] which results in decreased expression of LIX1L mRNA (PMID 29432896)
- [Gasoline results in increased abundance of [Particulate Matter co-treated with the compound]] which results in decreased expression of LIX1L mRNA (PMID 29432896)
- [[Gasoline co-treated with Ethanol] results in increased abundance of [Particulate Matter co-treated with the compound]] which results in decreased expression of LMBR1 mRNA (PMID 29432896)
- [Gasoline results in increased abundance of [Particulate Matter co-treated with the compound]] which results in decreased expression of LMBR1 mRNA (PMID 29432896)
- [[Gasoline co-treated with 1-Butanol] results in increased abundance of [Particulate Matter co-treated with the compound]] which results in increased expression of LMF2 mRNA (PMID 29432896)
- [Gasoline results in increased abundance of [Particulate Matter co-treated with the compound]] which results in decreased expression of LMNA mRNA (PMID 29432896)
- [Gasoline results in increased abundance of [Particulate Matter co-treated with the compound]] which results in decreased expression of LMNB1 mRNA (PMID 29432896)
- [[Gasoline co-treated with Ethanol] results in increased abundance of [Particulate Matter co-treated with the compound]] which results in increased expression of LMO4 mRNA (PMID 29432896)
- [Gasoline results in increased abundance of [Particulate Matter co-treated with the compound]] which results in increased expression of LMO4 mRNA (PMID 29432896)
- [[Gasoline co-treated with isobutyl alcohol] results in increased abundance of [Particulate Matter co-treated with the compound]] which results in decreased expression of LMOD3 mRNA (PMID 29432896)
- [Gasoline results in increased abundance of [Particulate Matter co-treated with the compound]] which results in decreased expression of LMOD3 mRNA (PMID 29432896)
- [[Gasoline co-treated with 1-Butanol] results in increased abundance of [Particulate Matter co-treated with the compound]] which results in increased expression of LONP1 mRNA (PMID 29432896)
- [[Gasoline co-treated with Ethanol] results in increased abundance of [Particulate Matter co-treated with the compound]] which results in increased expression of LONP1 mRNA (PMID 29432896)
- [Gasoline results in increased abundance of [Particulate Matter co-treated with the compound]] which results in increased expression of LONP1 mRNA (PMID 29432896)
- [[Gasoline co-treated with 1-Butanol] results in increased abundance of [Particulate Matter co-treated with the compound]] which results in decreased expression of LPAR1 mRNA (PMID 29432896)
- [[Gasoline co-treated with 1-Butanol] results in increased abundance of [Particulate Matter co-treated with the compound]] which results in decreased expression of LPIN1 mRNA (PMID 29432896)
- [[Gasoline co-treated with Ethanol] results in increased abundance of [Particulate Matter co-treated with the compound]] which results in decreased expression of LPIN1 mRNA (PMID 29432896)
- [[Gasoline co-treated with isobutyl alcohol] results in increased abundance of [Particulate Matter co-treated with the compound]] which results in decreased expression of LPIN1 mRNA (PMID 29432896)
- [Gasoline results in increased abundance of [Particulate Matter co-treated with the compound]] which results in decreased expression of LPIN1 mRNA (PMID 29432896)
- [[Gasoline co-treated with 1-Butanol] results in increased abundance of [Particulate Matter co-treated with the compound]] which results in increased expression of LRAP mRNA (PMID 29432896)
- [Gasoline results in increased abundance of [Particulate Matter co-treated with the compound]] which results in increased expression of LRAP mRNA (PMID 29432896)
- [[Gasoline co-treated with 1-Butanol] results in increased abundance of [Particulate Matter co-treated with the compound]] which results in increased expression of LRATD2 mRNA (PMID 29432896)
- [Gasoline results in increased abundance of [Particulate Matter co-treated with the compound]] which results in increased expression of LRATD2 mRNA (PMID 29432896)
- [[Gasoline co-treated with Ethanol] results in increased abundance of [Particulate Matter co-treated with the compound]] which results in increased expression of LRPAP1 mRNA (PMID 29432896)
- [[Gasoline co-treated with 1-Butanol] results in increased abundance of [Particulate Matter co-treated with the compound]] which results in decreased expression of LRRC20 mRNA (PMID 29432896)
- [[Gasoline co-treated with isobutyl alcohol] results in increased abundance of [Particulate Matter co-treated with the compound]] which results in decreased expression of LRRC20 mRNA (PMID 29432896)
- [[Gasoline co-treated with 1-Butanol] results in increased abundance of [Particulate Matter co-treated with the compound]] which results in decreased expression of LRRC37BP1 mRNA (PMID 29432896)
- [Gasoline results in increased abundance of [Particulate Matter co-treated with the compound]] which results in increased expression of LRRFIP1 mRNA (PMID 29432896)
- [[Gasoline co-treated with 1-Butanol] results in increased abundance of [Particulate Matter co-treated with the compound]] which results in decreased expression of LSM1 mRNA (PMID 29432896)

Compound: Polycyclic Aromatic Hydrocarbons (MeSH D011084)
